De novo Biosynthesis of Biodiesel by Escherichia coli in Optimized Fed-Batch Cultivation
De novo Biosynthesis of Biodiesel by Escherichia coli in Optimized Fed-Batch Cultivation. Yangkai Duan, et al. PLoS One. 2011;6(5):e20265. PMC3100327, Figure 1

PDH: pyruvate dehydrogenase; ACC: acetyl-CoA carboxylase; BCCP: biotin carboxyl carrier protein; BC: biotin carboxylase; CT: carboxyltransferase; PDC: pyruvate decarboxylase; ADH: alcohol dehydrogenase; TE: thioesterase; FadD: fatty acyl-CoA synthase; FadE: acyl-CoA dehydrogenase; WS/DGAT: wax synthase/acyl-coenzyme A: diacylglycerol acyltransferase.

Candidate Homo sapiens genes, from OCR of the figure and alias matching: PDC, ACY1, FADD
